MNXR135618: UDP-4-deoxy-4-formamido-L-arabinose:undecaprenyl-phosphate 4-deoxy-4-formamido-L-arabinosyltransferase

Reaction: UDP + 4-deoxy-4-formamido-alpha-L-arabinopyranosyl di-trans,octa-cis-undecaprenyl phosphate = all-trans-undecaprenyl phosphate + UDP-4-deoxy-4-formamido-beta-L-arabinose
Mass and charge balanced.
Compounds:
- UDP (MNXM1102128; chebi:58223), C9H11N2O12P2, charge -3, SMILES O=C1C=CN([C@@H]2O[C@H](COP(=O)([O-])OP(=O)([O-])[O-])[C@@H](O)[C@H]2O)C(=O)N1
- 4-deoxy-4-formamido-alpha-L-arabinopyranosyl di-trans,octa-cis-undecaprenyl phosphate (MNXM1364672; chebi:58909), C61H99NO8P, charge -1, SMILES CC(C)=CCC/C(C)=C/CC/C(C)=C/CC/C(C)=C\CC/C(C)=C\CC/C(C)=C\CC/C(C)=C\CC/C(C)=C\CC/C(C)=C\CC/C(C)=C\CC/C(C)=C\COP(=O)([O-])O[C@@H]1OC[C@H](NC=O)[C@H](O)[C@H]1O
- all-trans-undecaprenyl phosphate (MNXM1371451; chebi:57654), C55H89O4P, charge -2, SMILES CC(C)=CCC/C(C)=C/CC/C(C)=C/CC/C(C)=C/CC/C(C)=C/CC/C(C)=C/CC/C(C)=C/CC/C(C)=C/CC/C(C)=C/CC/C(C)=C/CC/C(C)=C/COP(=O)([O-])[O-]
- UDP-4-deoxy-4-formamido-beta-L-arabinose (MNXM728269; chebi:58709), C15H21N3O16P2, charge -2, SMILES O=CN[C@H]1CO[C@H](OP(=O)([O-])OP(=O)([O-])OC[C@H]2O[C@@H](N3C=CC(=O)NC3=O)[C@H](O)[C@@H]2O)[C@H](O)[C@H]1O
EC numbers: 2.4.2.-; 2.7.8.30 (Transferred entry: 2.4.2.53)

The same reaction in each source database:
- ModelSEED rxn07476 (UDP-4-deoxy-4-formamido-L-arabinose:undecaprenyl-phosphate 4-deoxy-4-formamido-L-arabinosyltransferase; Ara4FN transferase; R07661; UDP-4-amino-4-deoxy-alpha-L-arabinose:ditrans,octacis-undecaprenyl phosphate 4-amino-4-deoxy-alpha-L-arabinosyltransferase; UDP-4-amino-4-deoxy-alpha-L-arabinose:ditrans,polycis-undecaprenyl phosphate 4-amino-4-deoxy-alpha-L-arabinosyltransferase; polymyxin resistance protein PmrF; undecaprenyl-phosphate 4-deoxy-4-formamido-L-arabinose transferase; undecaprenyl-phosphate Ara4FN transferase): H+ + Undecaprenylphosphate + UDP-L-Ara4FN = UDP + Undecaprenyl phosphate alpha-L-Ara4FN
